MNXR191371: tritrans,polycis-undecaprenyl-diphosphate synthase [geranylgeranyl-diphosphate specific]

Reaction: tri-trans,hepta-cis-undecaprenyl diphosphate + 7 diphosphate = (2E,6E,10E)-geranylgeranyl diphosphate + 7 isopentenyl diphosphate
Mass and charge balanced.
Compounds:
- tri-trans,hepta-cis-undecaprenyl diphosphate (MNXM1107475; metacycM:CPD-12461), C55H89O7P2, charge -3, SMILES CC(C)=CCC/C(C)=C\CC/C(C)=C\CC/C(C)=C\CC/C(C)=C/CC/C(C)=C/CC/C(C)=C/CC/C(C)=C/CC/C(C)=C/CC/C(C)=C/CC/C(C)=C/COP(=O)([O-])OP(=O)([O-])[O-]
- diphosphate (MNXM11; chebi:33019), HO7P2, charge -3, SMILES [H]OP(=O)([O-])OP(=O)([O-])[O-]
- (2E,6E,10E)-geranylgeranyl diphosphate (MNXM728266; chebi:58756), C20H33O7P2, charge -3, SMILES CC(C)=CCC/C(C)=C/CC/C(C)=C/CC/C(C)=C/COP(=O)([O-])OP(=O)([O-])[O-]
- isopentenyl diphosphate (MNXM83; chebi:128769), C5H9O7P2, charge -3, SMILES C=C(C)CCOP(=O)([O-])OP(=O)([O-])[O-]
EC numbers: 2.5.1.89 (tritrans,polycis-undecaprenyl-diphosphate synthase [geranylgeranyl-diphosphate specific])

The same reaction in each source database:
- MetaCyc RXN-11488: geranylgeranyl diphosphate + 7 3-methylbut-3-en-1-yl diphosphate => tri-trans,hepta-cis-undecaprenyl diphosphate + 7 diphosphate
